STK19: innate immunity interactions
Curated in InnateDB. Organism: Homo sapiens.

TRIM23 interacts with STK19 (physical association). two hybrid, PMID 25416956